Pheneturide
KEGG compound C12590
Also called: Ethylphenacemide

Properties:
  Formula: C11H14N2O2
  Exact mass: 206.1055
  Mol weight: 206.2411

Comment:
  Same as: D01190

Cross-references:
  CAS: 90-49-3
  PubChem: 582980
  ChEBI: 31989
  NIKKAJI: J4.320F
